L-lysine biosynthesis via DAP pathway in Caldicellulosiruptor saccharolyticus (strain ATCC 43494 / DSM 8903 / Tp8T 6331)

Class: Amino-acid biosynthesis

Sub-pathway: (S)-tetrahydrodipicolinate from L-aspartate
Step 3 of 4: 4-hydroxy-tetrahydrodipicolinate synthase, gene dapA (Csac_1583), UniProt A4XJU0, EC 4.3.3.7
  L-aspartate 4-semialdehyde + pyruvate = (2S,4S)-4-hydroxy-2,3,4,5-tetrahydrodipicolinate + H2O + H(+) [RHEA:34171]
  Location: Cytoplasm
  Evidence for the pathway: by sequence model
